Organism: Rhizobium leguminosarum bv. trifolii

Member: FeMo cofactor biosynthesis protein NifB, gene nifB, UniProt P24427, EC 4.-.-.-
  Cofactors: [4Fe-4S] cluster
  Function: Involved in the biosynthesis of the iron-molybdenum cofactor (FeMo-co or M-cluster) found in the dinitrogenase enzyme of the nitrogenase complex in nitrogen-fixing microorganisms. NifB catalyzes the crucial step of radical SAM-dependent carbide insertion that occurs concomitant with the insertion of a 9th sulfur and the rearrangement/coupling of two [4Fe-4S] clusters into a [8Fe-9S-C] cluster, the precursor to the M-cluster.
  Evidence for the pathway: by similarity

Pathway: Fe-Mo cofactor biosynthesis (cofactor biosynthesis) in Rhizobium leguminosarum bv. trifolii.
